# C1y-C4a:C1z-*:C1a+O7x-C1a+O4a; O7x-O4a:C7x-*:C1y-C4a
KEGG reaction class RC01545 (atom-type changes at the reaction centre, the different atoms and the matched atoms)

Substrate-product pairs
- Acetaldehyde / Cobalt-precorrin 5
- Acetaldehyde / Cobalt-precorrin 5A

Reactions
- Cobalt-precorrin 5 + S-Adenosyl-L-methionine + H2O <=> Cobalt-precorrin 6 + S-Adenosyl-L-homocysteine + Acetaldehyde (R05811)
- Cobalt-precorrin 5A + H2O <=> Cobalt-precorrin 5B + Acetaldehyde (R07772)

Orthologs
- cobalt-precorrin 5A hydrolase [EC:3.7.1.12] (K02189)
- cobalt-precorrin 5A hydrolase / cobalt-factor III methyltransferase / precorrin-3B C17-methyltransferase [EC:3.7.1.12 2.1.1.272 2.1.1.131] (K13541)
